Polyunsaturated fatty acids
===========================

SwissLipids class SLM:000389801.
Abbreviation: PUFA
Parent class: Fatty acids
ChEBI: CHEBI:76567
Lipid structures in the class: 94